Increases in Insulin Sensitivity among Obese Youth are Associated with Gene Expression Changes in Whole Blood
Increases in Insulin Sensitivity among Obese Youth are Associated with Gene Expression Changes in Whole Blood. Danielle N. Miranda, et al. Obesity (Silver Spring). 2014 May;22(5):1337-1344. PMC4008712, F1

This schematic depicts how the observed changes in gene expression within the insulin signaling pathway may contribute to improvements in insulin sensitivity.

Text mining of the figure suggests these Homo sapiens genes: SOCS1, GRB2, CBL, ARAF, HK3, MAP2K2, MAPK1, MKNK2, SREBF1
